Myc-regulated metabolic pathways in cancer
MYC, Metabolism, and Cancer. Zachary E. Stine, et al. Cancer Discov. ;5(10):1024-1039. PMC4592441, F4

Myc-regulated metabolic pathways in cancer. Glucose is taken up by glucose transporters (GLUT) and phosphorylated by hexokinase (HK) to form glucose-6-phosphate (glucose-6-P). Glucose-6-P can then either enter glycolysis or the pentose phosphate pathway, which supports nucleotide synthesis by yielding two NADPH reducing equivalents and one ribose per molecule of glucose. The serine biosynthesis pathway branches off glycolysis, producing serine and glycine that likewise support nucleotide synthesis. Serine hydroxymethyltransferase 2 (SHMT2) converts serine to glycine which, in a series of coupled reactions, can be used to create nucleotide and epigenetic methyl donor 5,10-CH2-tetrahydrofolate and mitochondrial NADPH for redox control. Lactate dehydrogenase (LDHA) can regenerate NAD+ by converting glycolysis-derived pyruvate to lactate, which is then exported out of the cell by monocarboxylate transporters (MCT1-4). Alternatively, pyruvate can enter the TCA cycle in a pyruvate dehydrogenase (PDH)-dependent conversion to acetyl-CoA. TCA cycle citrate can be exported to the cytoplasm where it is converted to acetyl-CoA by ATP citrate lyase (ACLY). Cytoplasmic acetyl-CoA can then be channeled into lipogenesis. In addition to glucose, glutamine is an important fuel source in cancers. Glutamine is transported across the membrane by the glutamine transporter (SLC1A5/ASCT2) and converted to glutamate by glutaminase (GLS or GLS2). Glutamate can then be converted to the TCA cycle intermediate α-ketoglutarate (αKG) by glutamate dehydrogenase (GLUD) or aminotransferases.

Automatic matches of the figure's words to Homo sapiens gene names (unchecked): MYC, LDHA, ACLY, GLS, SLC1A5
